Organism: Campylobacter jejuni subsp. jejuni serotype O:23/36 (strain 81-176)

Sub-pathway: D-alanine from L-alanine
Step 1 of 1: Alanine racemase, gene alr (CJJ81176_0914), UniProt A1VZN9, EC 5.1.1.1
  L-alanine = D-alanine [RHEA:20249]
  Cofactors: pyridoxal 5'-phosphate
  Evidence for the pathway: by sequence model

Pathway: D-alanine biosynthesis (amino-acid biosynthesis) in Campylobacter jejuni subsp. jejuni serotype O:23/36 (strain 81-176).
